Organism: Saccharomyces cerevisiae S288C
Source: Gene Ontology annotations (SGD)

Targets (1):
- HHT1 (S000000214), histone H3: target of histone deacetylase activity, NAD-dependent, direct assay, PMID 17977840; target of histone deacetylase activity, NAD-dependent, mutant phenotype, PMID 17977840

Protein: HST3
Regulator gene: S000005551, NAD-dependent histone deacetylase HST3
